Reaction: Protoporphyrin (MNXM1364477) + 3 H2O2 (MNXM732620) = protoporphyrinogen IX (MNXM351) + 3 O2 (MNXM735438)
Mass and charge balanced.
Compounds:
- Protoporphyrin (MNXM1364477; seedM:cpd01476), C34H32N4O4, charge -2, SMILES C=CC1=C2/C=C3NC(=C\C4=N/C(=C\C5=N/C(=C\C(=C1C)N2)C(C)=C5CCC(=O)[O-])C(CCC(=O)[O-])=C4C)\C(C=C)=C\3C
- H2O2 (MNXM732620; chebi:16240), H2O2, charge 0, SMILES [H]OO[H]
- protoporphyrinogen IX (MNXM351; chebi:57307), C34H38N4O4, charge -2, SMILES C=CC1=C2CC3=C(C)C(C=C)=C(CC4=C(C)C(CCC(=O)[O-])=C(CC5=C(CCC(=O)[O-])C(C)=C(CC(=C1C)N2)N5)N4)N3
- O2 (MNXM735438; chebi:15379), O2, charge 0, SMILES O=O

The same reaction in each source database:
- ModelSEED: 3 O2 + ProtoporphyrinogenIX = 3 H2O2 + Protoporphyrin

Names: protoporphyrinogen oxidase; HemG; HemY; PPO; PROTOPORGENOXI-RXN.m; Protox; protoporphyrinogen IX oxidase; protoporphyrinogen-IX:oxygen oxidoreductase; protoporphyrinogenase; PROTOPORGENOXI-RXN.d
EC numbers: 1.3.3.4 (protoporphyrinogen oxidase)
Source identifiers: ModelSEED rxn20627, ModelSEED rxn28099
MetaNetX MNXR195548
